Organism: Homo sapiens
Source: HPMR, mainclass

Members (492):
- ACKR1, ACKR3, ACKR4, ACVR1B, ACVR1C, ACVR2A, ACVR2B, ACVRL1, ADCYAP1R1, ADGRA1, ADGRA2, ADGRA3, ADGRB1, ADGRB2, ADGRB3, ADGRD1, ADGRD2, ADGRE1, ADGRE3, ADGRE4P, ADGRF1, ADGRF2P, ADGRF3, ADGRF4, ADGRF5, ADGRG1, ADGRG2, ADGRG3, ADGRG4, ADGRG5, ADGRG6, ADGRG7, ADGRL1, ADGRL2, ADGRL3, ADGRL4, ADGRV1, ADIPOR1, ADIPOR2, ADORA1, ADORA2A, ADORA2B, ADORA3, ADRA1A, ADRA1B, ADRA1D, ADRA2A, ADRA2B, ADRA2C, ADRB1
- ADRB2, ADRB3, AGTR1, AGTR2, AMFR, AMHR2, APLNR, AVPR1A, AVPR1B, AVPR2, BAMBI, BDKRB1, BDKRB2, BMPR1A, BMPR1B, BMPR2, BRS3, BUD31, C3AR1, C5AR1, C5AR2, CALCRL, CASR, CCKAR, CCKBR, CCR1, CCR10, CCR2, CCR3, CCR4, CCR5, CCR6, CCR7, CCR8, CCR9, CCRL2, CELSR1, CELSR2, CELSR3, CHRM1, CHRM2, CHRM3, CHRM4, CHRM5, CMKLR1, CNR1, CNR2, CRHR1, CRHR2, CX3CR1
- CXCR1, CXCR2, CXCR3, CXCR4, CXCR5, CXCR6, CYSLTR1, CYSLTR2, DRD1, DRD2, DRD3, DRD4, DRD5, EDNRA, EDNRB, F2R, F2RL1, F2RL2, F2RL3, FFAR1, FFAR2, FFAR3, FFAR4, FPR1, FPR2, FPR3, FSHR, FZD10, FZD2, FZD3, FZD4, FZD5, FZD6, FZD7, FZD8, FZD9, GABBR1, GABBR2, GALR1, GALR2, GALR3, GCGR, GHRHR, GHSR, GIPR, GLP1R, GLP2R, GNRHR2, GPBAR1, GPER1
- GPR101, GPR107, GPR108, GPR119, GPR132, GPR135, GPR137B, GPR137C, GPR139, GPR141, GPR142, GPR143, GPR146, GPR148, GPR150, GPR151, GPR152, GPR155, GPR156, GPR160, GPR161, GPR171, GPR173, GPR174, GPR176, GPR18, GPR182, GPR183, GPR19, GPR20, GPR21, GPR22, GPR25, GPR26, GPR27, GPR31, GPR32, GPR34, GPR35, GPR37L1, GPR39, GPR42, GPR45, GPR50, GPR52, GPR55, GPR61, GPR63, GPR65, GPR68
- GPR75, GPR78, GPR82, GPR83, GPR84, GPR85, GPR87, GPR88, GPR89A, GPRC5A, GPRC5B, GPRC5C, GPRC5D, GPRC6A, GRM1, GRM2, GRM3, GRM4, GRM5, GRM6, GRM7, GRM8, GRPR, HCAR1, HCAR2, HCAR3, HCRTR1, HCRTR2, HEXIM1, HRH1, HRH2, HRH3, HRH4, HTR1A, HTR1B, HTR1E, HTR1F, HTR2A, HTR2B, HTR2C, HTR4, HTR5A, HTR6, HTR7, KISS1R, LGR4, LGR5, LGR6, LHCGR, LPAR2
- LPAR3, LPAR4, LPAR5, LPAR6, LTB4R, LTB4R2, MAS1, MAS1L, MC1R, MC2R, MC3R, MC4R, MC5R, MCHR1, MCHR2, MRGPRD, MRGPRE, MRGPRF, MRGPRX1, MRGPRX2, MRGPRX3, MRGPRX4, MTNR1A, MTNR1B, NMBR, NMUR1, NMUR2, NPBWR1, NPBWR2, NPFFR1, NPFFR2, NPSR1, NPY1R, NPY2R, NPY4R, NPY5R, NPY6R, NTSR1, NTSR2, OPN1LW, OPN1MW, OPN1SW, OPN3, OPN4, OPN5, OPRK1, OPRL1, OPRM1, OR10A4, OR10A5
- OR10A7, OR10AD1, OR10G8, OR10G9, OR10H1, OR10H2, OR10H3, OR10H4, OR10J1, OR10J5, OR10Q1, OR10S1, OR10T2, OR10X1, OR10Z1, OR11A1, OR11H6, OR12D2, OR12D3, OR13C3, OR13C4, OR13C5, OR13C9, OR14A16, OR14C36, OR14L1, OR1A1, OR1A2, OR1D2, OR1D4, OR1E1, OR1E2, OR1F1, OR1F2P, OR1G1, OR1I1, OR1L8, OR1M1, OR1S1, OR1S2, OR2A4, OR2AG1, OR2AP1, OR2B11, OR2B2, OR2C1, OR2C3, OR2D2, OR2D3, OR2F1
- OR2H1, OR2H2, OR2M5, OR2S2, OR2T10, OR2T12, OR2T34, OR2T4, OR2W1, OR2Y1, OR3A1, OR3A3, OR4C12, OR4D2, OR4F3, OR4K14, OR4L1, OR4S1, OR4S2, OR4X2, OR51A7, OR51B2, OR51B4, OR51E2, OR51F1, OR51L1, OR51S1, OR52A1, OR52B2, OR52R1, OR52W1, OR52Z1P, OR56B4, OR5A2, OR5AR1, OR5B21, OR5D18, OR5I1, OR5L1, OR5M3, OR5M8, OR5P2, OR5P3, OR5T2, OR5V1, OR6A2, OR6C6, OR6K6, OR6N1, OR6P1
- OR6Q1, OR6T1, OR7A17, OR7A5, OR7C2, OR7D2, OR7D4, OR8B12, OR8B4, OR8B8, OR8H1, OR8I2, OR8K3, OR8K5, OR8U3, OR9G4, OR9I1, OXER1, OXGR1, OXTR, P2RY1, P2RY10, P2RY11, P2RY12, P2RY13, P2RY14, P2RY2, P2RY4, P2RY6, P2RY8, PAQR3, PAQR5, PAQR6, PAQR7, PAQR9, PRLHR, PROKR1, PROKR2, PTAFR, PTGDR, PTGDR2, PTGER1, PTGER2, PTGER3, PTGER4, PTGFR, PTGIR, PTH1R, PTH2R, QRFPR
- RGR, RHO, RRH, RXFP1, RXFP2, RXFP3, RXFP4, S1PR2, S1PR3, S1PR4, S1PR5, SCTR, SMO, SSTR1, SSTR2, SSTR3, SSTR4, SSTR5, SUCNR1, TAAR2, TAAR3P, TAAR5, TAAR6, TAAR8, TAAR9, TACR2, TAS1R1, TAS1R2, TAS1R3, TBXA2R, TGFBR1, TGFBR2, TM7SF3, TMEM181, TPRA1, TRHR, TSHR, UTS2R, VIPR1, VIPR2, WLS, XCR1

Category: Seven transmembrane (7TM) receptors